BioModels BIOMD0000000055: Locke2005 - Circadian Clock

Organism: Arabidopsis
Publication: PMID 16729048
Annotated as: GO:0042752, KEGG ath04710

Locke2005 - Circadian Clock
SBML model of the interlocked feedback loop network
The model describes the circuit depicted in Fig. 4 and reproduces the simulations in Figure 5A and 5B. It provides initial conditions, parameter values and rules for the production rates of the following species: LHY mRNA (cLm), cytoplasmic LHY (cLc), nuclear LHY (cLn), TOC1 mRNA (cTm), cytoplasmic TOC1 (cTc), nuclear TOC1 (cTn),X mRNA (cXm), cytoplasmic X (cXc), nuclear X (cXn), Y mRNA (cYm), cytoplasmic Y (cYc), nuclear Y (cYn), nuclear P (cPn). This model was successfully tested on MathSBML and SBML ODE Solver.
Fig 5B is not in the right phase. However, the data is correct relative to the light/dark bars at the top of the figure.
This model is described in the article:
Extension of a genetic network model by iterative experimentation and mathematical analysis.
Locke JC, Southern MM, Kozma-Bognár L, Hibberd V, Brown PE, Turner MS, Millar AJ
Molecular Systems Biology [2005; 1: 2005.0013]
Abstract:
Circadian clocks involve feedback loops that generate rhythmic expression of key genes. Molecular genetic studies in the higher plant Arabidopsis thaliana have revealed a complex clock network. The first part of the network to be identified, a transcriptional feedback loop comprising TIMING OF CAB EXPRESSION 1 (TOC1), LATE ELONGATED HYPOCOTYL (LHY) and CIRCADIAN CLOCK ASSOCIATED 1 (CCA1), fails to account for significant experimental data. We develop an extended model that is based upon a wider range of data and accurately predicts additional experimental results. The model comprises interlocking feedback loops comparable to those identified experimentally in other circadian systems. We propose that each loop receives input signals from light, and that each loop includes a hypothetical component that had not been explicitly identified. Analysis of the model predicted the properties of these components, including an acute light induction at dawn that is rapidly repressed by LHY and CCA1. We found this unexpected regulation in RNA levels of the evening-expressed gene GIGANTEA (GI), supporting our proposed network and making GI a strong candidate for this component.

Compartments: compartment (size 1) GO:0005623

Species
- LHY mRNA: symbol cLm; initial 0.539; CHEBI:33699; KEGG C00046
- LHY protein in cytoplasm: symbol cLc; initial 0.015; UniProt O81713 LHY
- LHY protein in nucleus: symbol cLn; initial 0.0855; UniProt O81713 LHY
- TOC1 mRNA: symbol cTm; initial 0.456; CHEBI:33699; KEGG C00046
- TOC1 protein in cytoplasm: symbol cTc; initial 8.7; UniProt Q9LKL2 APRR1
- TOC1 protein in nucleus: symbol cTn; initial 0.4; UniProt Q9LKL2 APRR1
- X mRNA: symbol cXm; initial 0.08; CHEBI:33699; KEGG C00046
- X protein in cytoplasm: symbol cXc; initial 1.34
- X protein in nucleus: symbol cXn; initial 0.4; GO:0005667
- Y mRNA: symbol cYm; initial 0.037; CHEBI:33699; KEGG C00046
- Y protein in cytoplasm: symbol cYc; initial 0.004
- Y protein in nucleus: symbol cYn; initial 0.013; GO:0005667
- light sensitive protein P: symbol cPn; initial 0.835

Reactions
1. LHY transcription by light activation (transcription): (nothing) => LHY mRNA
   modifier: light sensitive protein P
   rate = compartment * ceiling(sin(pi * time / dayLength + 0.001) / 2) * q1 * cPn
   GO:0009642, GO:0006351
2. Light independent LHY transcription (transcription): (nothing) => LHY mRNA
   modifier: X protein in nucleus (raises the rate)
   rate = compartment * n1 * cXn^a / (g1^a + cXn^a)
   with Fch_0 = 8
   GO:0006351
3. LHY mRNA degradation (degradation): LHY mRNA => (nothing)
   rate = compartment * m1 * cLm / (k1 + cLm)
   GO:0006402
4. LHY translation (translation): (nothing) => LHY protein in cytoplasm
   modifier: LHY mRNA (raises the rate)
   rate = compartment * p1 * cLm
   GO:0006412
5. LHY transport out of nucleus (transport): LHY protein in nucleus => LHY protein in cytoplasm
   rate = compartment * r2 * cLn
   GO:0006886
6. Cytoplasmic LHY degradation (degradation): LHY protein in cytoplasm => (nothing)
   rate = compartment * m2 * cLc / (k2 + cLc)
   with Fch_0 = 8
   GO:0030163
7. LHY transport into nucleus (transport): LHY protein in cytoplasm => LHY protein in nucleus
   rate = compartment * r1 * cLc
   GO:0006886
8. Nuclear LHY degradation (degradation): LHY protein in nucleus => (nothing)
   rate = compartment * m3 * cLn / (k3 + cLn)
   GO:0030163
9. TOC1 transcription (transcription): (nothing) => TOC1 mRNA
   modifiers: Y protein in nucleus (raises the rate), LHY protein in nucleus (lowers the rate)
   rate = compartment * n2 * cYn^b / (g2^b + cYn^b) * g3^c / (g3^c + cLn^c)
   GO:0006351
10. TOC mRNA degradation (degradation): TOC1 mRNA => (nothing)
   rate = compartment * m4 * cTm / (k4 + cTm)
   GO:0006402
11. TOC1 translation (translation): (nothing) => TOC1 protein in cytoplasm
   modifier: TOC1 mRNA (raises the rate)
   rate = compartment * p2 * cTm
   GO:0006412
12. TOC1 transport out of nucleus (transport): TOC1 protein in nucleus => TOC1 protein in cytoplasm
   rate = compartment * r4 * cTn
   GO:0006886
13. Cytoplasmic TOC1 degradation (degradation): TOC1 protein in cytoplasm => (nothing)
   rate = compartment * ((1 - ceiling(sin(pi * time / dayLength + 0.001) / 2)) * m5 + m6) * cTc / (k5 + cTc)
   GO:0030163
14. TOC1 movement into nucleus (transport): TOC1 protein in cytoplasm => TOC1 protein in nucleus
   rate = compartment * r3 * cTc
   GO:0006886
15. Nuclear TOC1 degradation (degradation): TOC1 protein in nucleus => (nothing)
   rate = compartment * ((1 - ceiling(sin(pi * time / dayLength + 0.001) / 2)) * m7 + m8) * cTn / (k6 + cTn)
   GO:0030163
16. Protein X transcription (transcription): (nothing) => X mRNA
   modifier: TOC1 protein in nucleus (raises the rate)
   rate = compartment * n3 * cTn^d / (g4^d + cTn^d)
   GO:0006351
17. Protein X degradation (degradation): X mRNA => (nothing)
   rate = compartment * m9 * cXm / (k7 + cXm)
   GO:0006402
18. Protein X translation (translation): (nothing) => X protein in cytoplasm
   modifier: X mRNA (raises the rate)
   rate = compartment * p3 * cXm
   GO:0006412
19. ProteinX movement out of nucleus (transport): X protein in nucleus => X protein in cytoplasm
   rate = compartment * r6 * cXn
   GO:0006886
20. Cytoplasmic Protein X degradation (degradation): X protein in cytoplasm => (nothing)
   rate = compartment * m10 * cXc / (k8 + cXc)
   GO:0030163
21. Protein X movement into nucleus (transport): X protein in cytoplasm => X protein in nucleus
   rate = compartment * r5 * cXc
   GO:0006886
22. Nuclear Protein X degradation (degradation): X protein in nucleus => (nothing)
   rate = compartment * m11 * cXn / (k9 + cXn)
   GO:0030163
23. Protein Y transcription (transcription): (nothing) => Y mRNA
   modifiers: light sensitive protein P, TOC1 protein in nucleus, LHY protein in nucleus
   rate = compartment * (ceiling(sin(pi * time / dayLength + 0.001) / 2) * q2 * cPn + (ceiling(sin(pi * time / dayLength + 0.001) / 2) * n4 + n5) * g5^e / (g5^e + cTn^e)) * g6^f / (g6^f + cLn^f)
   GO:0006351
24. Protein Y mRNA degradation (degradation): Y mRNA => (nothing)
   rate = compartment * m12 * cYm / (k10 + cYm)
   GO:0006402
25. Protein Y translation (translation): (nothing) => Y protein in cytoplasm
   modifier: Y mRNA (raises the rate)
   rate = compartment * p4 * cYm
   GO:0006412
26. Protein Y out of nucleus (transport): Y protein in nucleus => Y protein in cytoplasm
   rate = compartment * r8 * cYn
   GO:0006886
27. Cytoplasmic Protein Y degradation (degradation): Y protein in cytoplasm => (nothing)
   rate = compartment * m13 * cYc / (k11 + cYc)
   GO:0030163
28. Protein Y into nucleus (transport): Y protein in cytoplasm => Y protein in nucleus
   rate = compartment * r7 * cYc
   GO:0006886
29. Nuclear Protein Y degradation (degradation): Y protein in nucleus => (nothing)
   rate = compartment * m14 * cYn / (k12 + cYn)
   GO:0030163
30. Light dependent production of Protein P (production): (nothing) => light sensitive protein P
   rate = compartment * (1 - ceiling(sin(pi * time / dayLength + 0.001) / 2)) * p5
   GO:0009642, GO:0006412
31. Protein P degradation (degradation): light sensitive protein P => (nothing)
   rate = compartment * m15 * cPn / (k13 + cPn)
   GO:0030163
32. Light activated Protein P degradation (degradation): light sensitive protein P => (nothing)
   rate = compartment * q3 * ceiling(sin(pi * time / dayLength + 0.001) / 2) * cPn
   GO:0045732, GO:0009642

Parameters
q1 = 2.4514; n1 = 5.1694; a = 3.3064; g1 = 0.876738; m1 = 1.5283; k1 = 1.817; p1 = 0.8295; r1 = 16.8363; r2 = 0.1687; m2 = 20.44; k2 = 1.5644; m3 = 3.6888
k3 = 1.2765; n2 = 3.0087; b = 1.0258; g2 = 0.0368058; g3 = 0.265933; c = 1.0258; m4 = 3.8231; k4 = 2.5734; p2 = 4.324; r3 = 0.3166; r4 = 2.1509; m5 = 0.0013
m6 = 3.1741; k5 = 2.7454; m7 = 0.0492; m8 = 4.0424; k6 = 0.4033; n3 = 0.2431; d = 1.4422; g4 = 0.538811; m9 = 10.1132; k7 = 6.5585; p3 = 2.147; r5 = 1.0352
r6 = 3.3017; m10 = 0.2179; k8 = 0.6632; m11 = 3.3442; k9 = 17.1111; q2 = 2.40178; n4 = 0.0857; n5 = 0.1649; g5 = 1.17803; g6 = 0.0644551; f = 1.0237; e = 3.6064
m12 = 4.297; k10 = 1.7303; p4 = 0.2485; r7 = 2.2123; r8 = 0.2002; m13 = 0.1347; k11 = 1.8258; m14 = 0.6114; k12 = 1.8066; p5 = 0.5; k13 = 1.2; q3 = 1
m15 = 1.2; Lmax = 1; Lmin = 0; CP = 24; dayLength = 12